CST8 (Homo sapiens): relations recorded in Comparative Toxicogenomics Database
This database curates links between chemicals and genes. Its gene-to-gene pairs are inferred by rule, often only because both genes are linked to the same chemical, so the cited papers may not show a direct effect.

CST8 is affected by 5-fluorouracil [PMID 16584549]; CGP 52608 [PMID 28238834]; benzo[a]pyrene [PMID 27901495]; paracetamol [PMID 26690555].
CST8 is in a complex with RORA.